1-acylglycerone 3-phosphate (Saccharomyces cerevisiae): relations recorded in KEGG
Pathway Commons derived these pairs by rule from the database's reactions. Any PMIDs belong to those reactions, and may not test the pair.

1-acylglycerone 3-phosphate is produced from acyl-CoA; dihydroxyacetone phosphate.